Organism: Homo sapiens

Regulation collected from pathway and interaction resources:
- MYC (Myc proto-oncogene protein) inhibits [this gene product] [SPIKE; PMID 17093053]
- E2F4 (Transcription factor E2F4) regulates transcription of [this gene product] [HTRIdb; PMID 17531812]

Intercellular roles and location: intracellular, transmembrane

Target: DOP1A
Identifier: Q5JWR5
Protein name: Protein DOP1A